Polypeptide chain elongation in Borrelia recurrentis (strain A1)

Class: Protein biosynthesis

Member: Elongation factor P, gene efp (BRE_214), UniProt B5RR32
  Location: Cytoplasm
  Function: Involved in peptide bond synthesis. Stimulates efficient translation and peptide-bond synthesis on native or reconstituted 70S ribosomes in vitro. Probably functions indirectly by altering the affinity of the ribosome for aminoacyl-tRNA, thus increasing their reactivity as acceptors for peptidyl transferase.
  Evidence for the pathway: by sequence model
